A lipid-related gene of Homo sapiens (LIPID MAPS Proteome Database).

KEGG pathways: alpha-Linolenic acid metabolism; Vitamin digestion and absorption
Reactome pathways: Acyl chain remodelling of PC; Retinoid metabolism and transport
GO function: lipase activity (IEA)
GO process: lipid metabolic process (IEA)
Domains: Lipase, GDSL; Lipase, GDSL, active site

This is PLB1, phospholipase B1 (Homo sapiens).